D-alanine degradation in Salmonella arizonae (strain ATCC BAA-731 / CDC346-86 / RSK2980)

Class: Amino-acid degradation

Sub-pathway: NH(3) and pyruvate from D-alanine
Step 1 of 1: D-amino acid dehydrogenase, gene dadA (SARI_01136), UniProt A9MP60, EC 1.4.99.-
  a D-alpha-amino acid + A + H2O = a 2-oxocarboxylate + AH2 + NH4(+) [RHEA:18125]
  Cofactors: FAD
